xylR
Bacillus subtilis 168, DBTBS 4.1

Genes
Genes Synonyms Direction Genome position Function COG ID
xylR
- 1890512..1891564 COG1940KG

Operon evidence: Genome analysis
Reference: Hastrup S: Genetics and Biotechnology of Bacilli Vol. 2: pp. 79-83 (1988)

Promoters

No Data

Terminator

Terminator sequence Absolute position Position from stop codon Free energy [kcal/mol] Downstream of
GACAGCTCATCTTTAAAGATGAGTTTTTTTATTCTAGG
     >>>>>>>    <<<<<<<
1890475..1890492
20..37
-8.4
xylR
